Reaction: H(+) [side 1] + ADP [side 1] + 1-pentanesulfonate [side 1] + phosphate [side 1] = ATP [side 1] + 1-pentanesulfonate [side 2] + H2O [side 1]
Mass and charge balanced. Transport between compartments.

The same reaction in each source database:
- BiGG: ADP C10H12N5O10P2 [cytosol] + H+ [cytosol] + Phosphate [cytosol] + Pentanesulfonate [cytosol] = ATP C10H12N5O13P3 [cytosol] + H2O H2O [cytosol] + Pentanesulfonate [periplasm]
- ModelSEED: H2O [inside] + ATP [inside] + pentanesulfonate [outside] = ADP [inside] + Phosphate [inside] + H+ [inside] + pentanesulfonate [inside]

Names: Pentanesulfonate transport via ABC system periplasm; pentanesulfonate transport via ABC system (periplasm); pentanesulfonate transport via ABC system; pentso3abcpp

Source identifiers: BiGG pentso3abcpp, ModelSEED rxn12820
MetaNetX MNXR105297
